ethanolamine utilization

Organism: Escherichia coli K-12 MG1655
Source: EcoCyc 27.1

Reactions in order:
1. ethanolamine => ammonium + acetaldehyde (EC 4.3.1.7; ETHAMLY-RXN)
   enzyme: ethanolamine ammonia-lyase, encoded by eutC (b2440) + eutB (b2441); cofactors: adenosylcobalamin; inhibited by DL-1,3-diaminopropan-2-ol (competitive), (R)-1-aminopropan-2-ol (competitive), hydroxocobalamin (noncompetitive), p-hydroxymercuribenzoate, cyanocob(III)alamin (noncompetitive), DL-2-aminopropan-1-ol (competitive), adeninylpentylcobalamin, methylcob(III)alamin (noncompetitive); Km ethanolamine 200 µM, ethanolamine 8.2 µM; evidence: experimental, PMID 784902, 319195, 33657, 6376700, 15466038, 19762342. Note: The strain used for initial purification of the enzyme [PMID 319195, 33657], NCIB 8114, is not a K-12 strain. The enzyme is specific for ethanolamine as the substrate.   The Km for adenosylcobalamin is 0.055 µM [PMID 19762342].
2. NAD+ + coenzyme A + acetaldehyde <=> H+ + NADH + acetyl-CoA (EC 1.2.1.10; ACETALD-DEHYDROG-RXN)
   enzyme: acetaldehyde dehydrogenase (acetylating), encoded by mhpF (b0351); inhibited by acetaldehyde (competitive); Km acetaldehyde 38000 µM, coenzyme A 90 µM, NAD+ 250 µM; kcat acetaldehyde 15.7 /s; evidence: computational, experimental, PMID 9098055, 23237860, 19915031, 24269999, 26384570
   enzyme: acetaldehyde dehydrogenase, encoded by adhE (b1241); activated by a thiol, 3-pyridinecarboxaldehyde adenine dinucleotide, NAD+; inhibited by AMP, ADP-D-ribose, AMP (competitive), guaiacol, benzaldehyde (competitive); Km acetaldehyde 5400 µM; evidence: experimental, PMID 6752127, 10612730, 10922373, 7033467, 17280641. Note: The data from [PMID 4301680] and [PMID 7034777] are for E. coli B using partially purified AdhE, and purified AdhE, respectively. Non-substrates included chloral, formaldehyde, benzaldehyde, and D,L-glyceraldehyde. The substrate butanal was 30-40% as active as acetaldehyde, and propanal was 60% as active [PMID 4301680].
   enzyme: acetaldehyde dehydrogenase, encoded by eutE (b2455); evidence: experimental, PMID 24269999, 26384570
3. phosphate + acetyl-CoA <=> acetyl phosphate + coenzyme A (EC 2.3.1.8; PHOSACETYLTRANS-RXN)
   enzyme: phosphate acetyltransferase, encoded by eutD (b2458); activated by pyruvate; Km acetyl phosphate 311.7 µM, coenzyme A 32.7 µM, acetyl-CoA 9.5 µM; evidence: experimental, PMID 21046341. Note: The acetyl-phosphate forming reaction is catalyzed at nearly 4-times lower rates that the acetyl-CoA forming reaction; however, differences in Km result in similar catalytic efficiency in both directions [PMID 21046341].
   enzyme: phosphate acetyltransferase, encoded by pta (b2297); activated by phosphoenolpyruvate, pyruvate; inhibited by ADP (noncompetitive), phosphoenolpyruvate, NADH (noncompetitive), ATP (noncompetitive), NADPH (noncompetitive), pyruvate, GTP, CTP, UTP, ITP, ADP-D-ribose; Km acetyl phosphate 900 µM, coenzyme A 67.2 µM, acetyl-CoA 44.9 µM, phosphate 2100 µM; evidence: experimental, PMID 21941, 6259116, 13535743, 20236319. Note: Purification and extensive characterization of the enzyme was reported from E. coli B [PMID 4312205, 4903502, 4305270].   The enzyme from E. coli K-12 has only recently been purified and characterized. The enzyme has an eight-fold lower kcat value for the acetylphosphate forming reaction. Km values for CoA and acetyl-CoA are S0.5 values rather than true Km values due to sigmoidal kinetics. Both pyruvate and phosphoenolpyruvate activate the enzyme in the direction of acetylphosphate synthesis and inhibit the enzyme in the direction of acetyl-CoA synthesis. The inhibitory effect of ATP and NADH is reversed in the presence of pyruvate or PEP [PMID 20236319].
4. acetyl phosphate + ADP <=> acetate + ATP (EC 2.7.2.15, 2.7.2.1; ACETATEKIN-RXN)
   enzyme: acetate kinase, encoded by ackA (b2296); cofactors: Mg2+; inhibited by p-chloromercuribenzoate; evidence: experimental, PMID 185218. Note: Purification of the enzyme was first described from E. coli strain 4157 [PMID 13221579].
   enzyme: acetate kinase, encoded by purT (b1849); Km ATP 77.4 µM, acetate 3680 µM; evidence: experimental, PMID 8117714. Note: The kinetic parameters shown here were determined at pH 8.0 [PMID 8117714].
5. acetaldehyde + NADH + H+ <=> ethanol + NAD+ (EC 1.1.1.1; ALCOHOL-DEHYDROG-RXN)
   enzyme: ethanol dehydrogenase, encoded by adhP (b1478); inhibited by pyrazole (noncompetitive), 4-methylpyrazole (noncompetitive); Km ethanol 700 µM, acetaldehyde 30 µM; kcat acetaldehyde 163 /s, ethanol 68 /s; evidence: experimental, PMID 10406936
   enzyme: ethanol dehydrogenase, encoded by adhE (b1241); cofactors: Fe2+; activated by NAD+, 3-pyridinecarboxaldehyde adenine dinucleotide, a thiol; inhibited by benzaldehyde (competitive), ADP-D-ribose, Zn2+, guaiacol, AMP (competitive), AMP; Km ethanol 240000 µM; evidence: experimental, PMID 6752127, 10612730, 10922373, 7033467, 12783863, 17280641. Note: The data from [PMID 4301680] and [PMID 7034777] are for E. coli B using partially purified AdhE, and purified AdhE, respectively. Non-substrates included chloral, formaldehyde, benzaldehyde, and D,L-glyceraldehyde. The substrate butanal was 30-40% as active as acetaldehyde, and propanal was 60% as active [PMID 4301680].
   follows step 1

Genes (10): eutC, eutB, mhpF, adhE, eutE, eutD, pta, ackA, purT, adhP

Identifier: PWY0-1477
Pathway class: Amines and Polyamines Degradation
Evidence: experimental
References: PMID 784902

Summary:
E. coli can utilize ethanolamine as the sole source of nitrogen and carbon in the presence of external vitamin B12 [PMID 1090845, 784902, 6374020]. The requirement for a carboxysome-like structure to contain the metabolic enzymes and volatile reaction products has been studied in Salmonella enterica [PMID 16585748].

Further catabolism of acetaldehyde may be accomplished by a CoA-dependent aldehyde dehydrogenase via acetyl-CoA [PMID 6374020, 6376700].
